Biotin biosynthesis in Shewanella piezotolerans (strain WP3 / JCM 13877)

Class: Cofactor biosynthesis

Sub-pathway: biotin from 7,8-diaminononanoate
Step 2 of 2: Biotin synthase, gene bioB (swp_2928), UniProt B8CQY2, EC 2.8.1.6
  (4R,5S)-dethiobiotin + (sulfur carrier)-SH + 2 reduced [2Fe-2S]-[ferredoxin] + 2 S-adenosyl-L-methionine = (sulfur carrier)-H + biotin + 2 5'-deoxyadenosine + 2 L-methionine + 2 oxidized [2Fe-2S]-[ferredoxin] [RHEA:22060]
  Cofactors: [4Fe-4S] cluster, [2Fe-2S] cluster
  Function: Catalyzes the conversion of dethiobiotin (DTB) to biotin by the insertion of a sulfur atom into dethiobiotin via a radical-based mechanism.
  Evidence for the pathway: by sequence model
